dinaciclib
Mus musculus, Comparative Toxicogenomics Database, MeSH C553669

Dinaciclib results in decreased phosphorylation of protein:
- Rb1 (PMID 20663931)

Effects on cell and tissue processes:
- BRD4 mutant form promotes the reaction [dinaciclib results in increased apoptotic process], in Bone and Bones, Tumor Cells, Cultured (PMID 25944566)
- dinaciclib promotes the reaction [(+)-JQ1 compound results in increased apoptotic process], in Bone and Bones, Tumor Cells, Cultured (PMID 25944566)
- dinaciclib results in increased apoptotic process, in Bone and Bones, Tumor Cells, Cultured (PMID 25944566)
- (+)-JQ1 compound promotes the reaction [dinaciclib results in increased apoptotic process], in Bone and Bones, Tumor Cells, Cultured (PMID 25944566)
- dinaciclib results in decreased cell population proliferation, in Bone and Bones, Tumor Cells, Cultured (PMID 25944566)
- dinaciclib results in decreased cell population proliferation, in Reticulocytes (PMID 20663931)
- dinaciclib results in decreased cell population proliferation, in Neutrophils (PMID 20663931)
